# Peroxisome
Organism: Homo sapiens
Source: UniProt location, location

Members (57):
1. ACAA1, ACAD11, ACOT4, ACOT6, ACOX1, ACOX2, ACOX3, AGPS, AGXT, AMACR, BAAT, CD33, CRAT, CROT, DECR2, DEPP1, DHRS4, DNM1L, ECH1, EHHADH, EPHX2, GSTK1, HACL1, HAO2, HMGCL, HSD17B4, HSDL2, IDH1, IDI1, IDI2, KCNIP4, LACC1, MARF1, MAVS, MFF, MLYCD, MTARC2, MUL1, MVK, NUDT12, NUDT19, NUDT7, PAOX, PECR, PEX39, PHYH, PIPOX, PTGR3, PXT1, RIDA
2. SCP2, SERHL2, SZT2, TYSND1, URAD, VWA8, XDH